MNXR101142: Lysophospholipase L1 (2-acylglycerophosphotidate, n-C14:0) (periplasm)

Reaction: 1-tetradecanoyl-sn-glycerol 3-phosphate (MNXM1371573) + H2O (WATER) = H(+) (MNXM1) + tetradecanoate (MNXM314) + sn-glycerol 3-phosphate (MNXM66)
Mass and charge balanced.
EC numbers: 3.1.1.5 (lysophospholipase)

The same reaction in each source database:
- BiGG LPLIPAL1A140pp (Lysophospholipase L1 (2-acylglycerophosphotidate, n-C14:0) (periplasm)): Glycerol 3-phosphate + H+ + Tetradecanoate (n-C14:0) = 1-tetradecanoyl-sn-glycerol 3-phosphate + H2O H2O
- ModelSEED rxn08797 (Lysophospholipase L1 (2-acylglycerophosphotidate, n-C14:0) (periplasm); LPLIPAL1A140pp; Lysophospholipase L1 (2-acylglycerophosphotidate, n-C14:0)): H2O + 1-tetradecanoyl-sn-glycerol 3-phosphate = H+ + Glycerol-3-phosphate + Myristic acid
- VMH LPLIPAL1A140: Water + 1-tetradecanoyl-sn-glycerol 3-phosphate => h + tetradecanoate (n-C14:0) + Glycerol 3-phosphate
